Text mining of the figure suggests these Homo sapiens genes: SLC7A11, SLC3A2, GPX4, NEDD4L, KEAP1

Caption: Mechanism diagram of ferroptosis regulated follicular atresia. miR-93-5p inhibits the NF-κB pathway, subsequently suppressing the expression of GPX4, leading to increased ROS production inducing ferroptosis. circRHBG promotes the expression of SLC7A11, enhancing the GSH/GSSG ratio, inhibiting ferroptosis. BNC1 directly participates in the regulation of the NF2-YAP signaling pathway, regulates the transcription of ACSL4. The expression of SIRT3 inhibits the expression of GPX4, facilitating the occurrence of ferroptosis. On the other hand, it can activate the AMPK-mTOR signaling pathway, inducing autophagy-dependent ferroptosis. NEDD4L acts on GPX4 to suppress ROS production, thereby inhibiting cellular ferroptosis. P62 binds to the KEAP1/NRF2 complex, releasing the transcription factor NRF2. Once NRF2 enters the nucleus, it can regulate the expression of SLC7A11 and GPX4, thus inhibiting ferroptosis
Paper: Mechanisms of follicular atresia: focus on apoptosis, autophagy, and ferroptosis. Tongqing Zhang, et al. Front Endocrinol (Lausanne). 2025;16(NA). PMC12500450, F4
Pathway figure: Mechanism diagram of ferroptosis regulated follicular atresia
